IMP biosynthesis via de novo pathway in Salmonella newport (strain SL254)

Class: Purine metabolism

Sub-pathway: 5-amino-1-(5-phospho-D-ribosyl)imidazole-4-carboxamide from 5-amino-1-(5-phospho-D-ribosyl)imidazole-4-carboxylate
Step 1 of 2: Phosphoribosylaminoimidazole-succinocarboxamide synthase, gene purC (SNSL254_A2680), UniProt B4T0L4, EC 6.3.2.6
  5-amino-1-(5-phospho-D-ribosyl)imidazole-4-carboxylate + L-aspartate + ATP = (2S)-2-[5-amino-1-(5-phospho-beta-D-ribosyl)imidazole-4-carboxamido]succinate + ADP + phosphate + 2 H(+) [RHEA:22628]
  Evidence for the pathway: by sequence model

Sub-pathway: 5-formamido-1-(5-phospho-D-ribosyl)imidazole-4-carboxamide from 5-amino-1-(5-phospho-D-ribosyl)imidazole-4-carboxamide (10-formyl THF route)
Step 1 of 1: Bifunctional purine biosynthesis protein PurH, gene purH (SNSL254_A4509), UniProt B4T108, EC 2.1.2.3, 3.5.4.10
  (6R)-10-formyltetrahydrofolate + 5-amino-1-(5-phospho-beta-D-ribosyl)imidazole-4-carboxamide = 5-formamido-1-(5-phospho-D-ribosyl)imidazole-4-carboxamide + (6S)-5,6,7,8-tetrahydrofolate [RHEA:22192]
  IMP + H2O = 5-formamido-1-(5-phospho-D-ribosyl)imidazole-4-carboxamide [RHEA:18445]
  Evidence for the pathway: by sequence model

Sub-pathway: IMP from 5-formamido-1-(5-phospho-D-ribosyl)imidazole-4-carboxamide
Step 1 of 1: Bifunctional purine biosynthesis protein PurH, gene purH (SNSL254_A4509), UniProt B4T108, EC 2.1.2.3, 3.5.4.10
  (6R)-10-formyltetrahydrofolate + 5-amino-1-(5-phospho-beta-D-ribosyl)imidazole-4-carboxamide = 5-formamido-1-(5-phospho-D-ribosyl)imidazole-4-carboxamide + (6S)-5,6,7,8-tetrahydrofolate [RHEA:22192]
  IMP + H2O = 5-formamido-1-(5-phospho-D-ribosyl)imidazole-4-carboxamide [RHEA:18445]
  Evidence for the pathway: by sequence model

Sub-pathway: N(2)-formyl-N(1)-(5-phospho-D-ribosyl)glycinamide from N(1)-(5-phospho-D-ribosyl)glycinamide (formate route)
Step 1 of 1: Formate-dependent phosphoribosylglycinamide formyltransferase, gene purT (SNSL254_A2042), UniProt B4SVD3, EC 6.3.1.21
  N(1)-(5-phospho-beta-D-ribosyl)glycinamide + formate + ATP => N(2)-formyl-N(1)-(5-phospho-beta-D-ribosyl)glycinamide + ADP + phosphate + H(+) [RHEA:24829]
  Function: Involved in the de novo purine biosynthesis. Catalyzes the transfer of formate to 5-phospho-ribosyl-glycinamide (GAR), producing 5-phospho-ribosyl-N-formylglycinamide (FGAR). Formate is provided by PurU via hydrolysis of 10-formyl-tetrahydrofolate.
  Evidence for the pathway: by sequence model
